IL1
Organism: Homo sapiens
Source: CellChatDB complex, pathway

Members (12):
- IL18, IL1A, IL1B, IL1F10, IL1R2, IL1RN, IL33, IL36A, IL36B, IL36G, IL36RN, IL37